AMP biosynthesis via salvage pathway in Rhodopseudomonas palustris (strain BisB18)

Class: Purine metabolism

Sub-pathway: AMP from adenine
Step 1 of 1: Adenine phosphoribosyltransferase, gene apt (RPC_4387), UniProt Q20Y76, EC 2.4.2.7
  AMP + diphosphate = 5-phospho-alpha-D-ribose 1-diphosphate + adenine [RHEA:16609]
  Location: Cytoplasm
  Evidence for the pathway: by sequence model
